MNXR100708: Heparan-N-sulfatase, lysosomal

Reaction: Heparan sulfate, degradation product 18 (MNXM11762) + H2O (WATER) = Heparan sulfate, degradation product 19 (MNXM11763) + sulfate (MNXM58)
Not balanced or not checked.
Compounds:
- Heparan sulfate, degradation product 18 (MNXM11762; biggM:hs_deg18)
- H2O (WATER; mnx:WATER), H2O, charge 0, SMILES [H]O[H]
- Heparan sulfate, degradation product 19 (MNXM11763; biggM:hs_deg19)
- sulfate (MNXM58; chebi:16189), O4S, charge -2, SMILES O=S(=O)([O-])[O-]

The same reaction in each source database:
- BiGG HS4ly (Heparan-N-sulfatase, lysosomal): H+ + Heparan sulfate, degradation product 19 + Sulfate = H2O H2O + Heparan sulfate, degradation product 18
